Organism: Bos taurus
Type: enzyme
EC: 2.7.11.1
General function: Involved in ATP binding
Specific function: May play a role in the response to environmental stress and cytokines. Appears to regulate translation by phosphorylating EIF4E, thus increasing the affinity of this protein for the 7-methylguanosine-containing mRNA cap (By similarity).

Associated metabolites:
Magnesium; ADP

Protein: MAP kinase-interacting serine/threonine-protein kinase 1 (gene MKNK1, UniProt Q58D94, BMDBP01183)